PIK3C2B (phosphoinositide-3-kinase, class 2, beta polypeptide)
Signalling relations curated in SPIKE. Organism: Homo sapiens.

Member of: Class II PI3Ks (family)
Interacts with: PDGFRB (Y2H) [PMID 17145710]; ERBB2 (Y2H) [PMID 10805725, 17145710]; NCK1 [PMID 17474147]; SFN [PMID 15778465]; EGFR (Y2H) [PMID 10805725, 11533253, 17145710]; YWHAZ [PMID 15161933]; PIK3R1 [PMID 17474147]; GRB2 [PMID 11533253, 17474147]